BioModels BIOMD0000000381: Maree2006_DuCa_Type1DiabetesModel

Organism: Mus musculus
Publication: PMID 16608707
Annotated as: GO:0071888, GO:0006909, GO:0042116, DOID:9744

This a model from the article:
Modelling the onset of Type 1 diabetes: can impaired macrophage phagocytosis make the difference between health and disease?
Maree AF, Kublik R, Finegood DT, Edelstein-Keshet L.Philos Transact A Math Phys Eng Sci.2006 May 15;364(1842):1267-82. 16608707,
Abstract:
A wave of apoptosis (programmed cell death) occurs normally in pancreatic beta-cells of newborn mice. We previously showed that macrophages from non-obese diabetic (NOD) mice become activated more slowly and engulf apoptotic cells at a lower rate than macrophages from control (Balb/c) mice. It has been hypothesized that this low clearance could result in secondary necrosis, escalating inflammation and self-antigen presentation that later triggers autoimmune, Type 1 diabetes (T1D). We here investigate whether this hypothesis could offer a reasonable and parsimonious explanation for onset of T1D in NOD mice. We quantify variants of the Copenhagen model (Freiesleben De Blasio et al. 1999 Diabetes 48, 1677), based on parameters from NOD and Balb/c experimental data. We show that the original Copenhagen model fails to explain observed phenomena within a reasonable range of parameter values, predicting an unrealistic all-or-none disease occurrence for both strains. However, if we take into account that, in general, activated macrophages produce harmful cytokines only when engulfing necrotic (but not apoptotic) cells, then the revised model becomes qualitatively and quantitatively reasonable. Further, we show that known differences between NOD and Balb/c mouse macrophage kinetics are large enough to account for the fact that an apoptotic wave can trigger escalating inflammatory response in NOD, but not Balb/c mice. In Balb/c mice, macrophages clear the apoptotic wave so efficiently, that chronic inflammation is prevented.

Compartments: compartment1 (size 1)

Species
- M: initial 477000; fixed; BTO:0000801
- Ma: initial 0; fixed; BTO:0000801
- Bn: initial 0; fixed; BTO:0000783
- Ba: initial 0; fixed; BTO:0000783
- Cy: initial 0; fixed

Rules and equations
- parameter_1 = ((time - 9) / 3)^2
- W = Wmax * exp(-parameter_1)
- d(M)/dt = J + (k + b) * Ma - c * M - f1 * M * Ba - e1 * M * (M + Ma)
- d(Ma)/dt = f1 * M * Ba - k * Ma - e2 * Ma * (M + Ma)
- d(Bn)/dt = d * Ba - (f1 * M + f2 * Ma) * Bn
- d(Ba)/dt = W + Amax * Cy / (kc + Cy) - (f1 * M + f2 * Ma + d) * Ba
- d(Cy)/dt = alpha * Bn * Ma - delta * Cy

Parameters
J = 50000; c = 0.1; b = 0.09; d = 0.5; k = 0.4; e1 = 1e-08; e2 = 1e-08; Amax = 2e+07; kc = 1; alpha = 5e-09; delta = 25; g = 1e-05
f1 = 1e-05; f2 = 1e-05; Wmax = 4e+07